UDP-alpha-D-glucose(2-)
Type: chemical
Organism: Homo sapiens
Identifier: CHEBI:58885

Curated causal relations that act on it:
GALE (UDP-glucose 4-epimerase) up-regulates the quantity of UDP-alpha-D-glucose(2-) (chemical) by chemical modification.
  Evidence (PMID 15175331; Homo sapiens): UDP-galactose 4'-epimerase (GALE) interconverts UDP-galactose and UDP-glucose in the final step of the Leloir pathway.

UGP2 (UTP--glucose-1-phosphate uridylyltransferase) up-regulates the quantity of UDP-alpha-D-glucose(2-) (chemical) by chemical modification.
  Evidence (PMID 8631325; Homo sapiens): UDP-Glc pyrophosphorylase (EC 2.7.7.9) catalyses the interconversion of MgUTP plus Glc1P and UDP-Glc plus MgPPi.

UDP-alpha-D-galactose(2-) (small molecule) up-regulates the activity of UDP-alpha-D-glucose(2-) (chemical) as its precursor.
  Evidence (PMID 15175331; Homo sapiens): UDP-galactose 4'-epimerase (GALE) interconverts UDP-galactose and UDP-glucose in the final step of the Leloir pathway.

UTP(4-) (small molecule) up-regulates the quantity of UDP-alpha-D-glucose(2-) (chemical) as its precursor.
  Evidence (PMID 8631325; Homo sapiens): UDP-Glc pyrophosphorylase (EC 2.7.7.9) catalyses the interconversion of MgUTP plus Glc1P and UDP-Glc plus MgPPi.

alpha-D-glucose 1-phosphate(2-) (small molecule) up-regulates the quantity of UDP-alpha-D-glucose(2-) (chemical) as its precursor.
  Evidence (PMID 8631325; Homo sapiens): UDP-Glc pyrophosphorylase (EC 2.7.7.9) catalyses the interconversion of MgUTP plus Glc1P and UDP-Glc plus MgPPi.

GALT (Galactose-1-phosphate uridylyltransferase) down-regulates the quantity of UDP-alpha-D-glucose(2-) (chemical) by chemical modification.
  Evidence (PMID 2011574; Homo sapiens): Cytosolic galactose-1-phosphate uridylyltransferase (GALT) catalyzes the reaction of alpha-D-galactose 1-phosphate and UDP glucose to form D-glucose 1-phosphate and UDP galactose

GYS1 (Glycogen [starch] synthase, muscle) down-regulates the quantity of UDP-alpha-D-glucose(2-) (chemical) by chemical modification.
  Evidence (PMID 26882899; Homo sapiens): Glycogenin initiates the first step of glycogen synthesis by self glycosylation of a short 8–12 glucose oligosaccharide primer. Glycogen synthase (GYS) elongates the glucose oligossacharide primer, which utilises UDP-glucose as the glucosyl donor.

GYS2 (Glycogen [starch] synthase, liver) down-regulates the quantity of UDP-alpha-D-glucose(2-) (chemical) by chemical modification.
  Evidence (PMID 26882899; Homo sapiens): Glycogenin initiates the first step of glycogen synthesis by self glycosylation of a short 8–12 glucose oligosaccharide primer. Glycogen synthase (GYS) elongates the glucose oligossacharide primer, which utilises UDP-glucose as the glucosyl donor.